Nerve Agents
Mus musculus, Comparative Toxicogenomics Database, MeSH D000067397

Interactions in context:
- CES1C protein results in decreased susceptibility to Nerve Agents (PMID 36849019)
